EC 2.1.1.318: [trehalose-6-phosphate synthase]-L-cysteine S-methyltransferase

Class: Transferases (EC 2.-.-.-) > Transferring one-carbon groups (EC 2.1.-.-) > Methyltransferases (EC 2.1.1.-)
Reaction catalysed:
- [trehalose-6-phosphate synthase]-L-cysteine + S-adenosyl-L-methionine = [trehalose-6-phosphate synthase]-S-methyl-L-cysteine + S-adenosyl-L-homocysteine + H(+)
Rhea reactions: [trehalose-6-phosphate synthase]-L-cysteine + S-adenosyl-L-methionine = [trehalose-6-phosphate synthase]-S-methyl-L-cysteine + S-adenosyl-L-homocysteine + H(+) (RHEA:46808)
Comments:
- The enzyme, characterized from the yeast Saccharomyces cerevisiae, enhances the activity of EC 2.4.1.15 resulting in elevating the levels of trehalose in the cell and contributing to stationary phase survival.
- In vitro the enzyme performs S-methylation of L-cysteine residues of various protein substrates.

Swiss-Prot proteins (1 in 1 organisms):
- Saccharomyces cerevisiae (Baker's yeast): I6WHP7
